The Vacuolar (Acidocalcisome) Polyphosphate Polymerase/Channel (V-PPPC) Family (TC 4.E.1)
============================================================

Transporter Classification Database family. Class 4: Group Translocators; subclass 4.E: . Superfamily: Polyphosphate Polymerase/YidH (PoPo) Superfamily.

Eukaryotes contain inorganic polyphosphate (polyP) and acidocalcisomes, which sequester polyP and store amino acids and divalent cations (Docampo and Moreno 2011; Docampo et al. 2013). Gerasimaitė et al. 2014 showed that polyP produced in the cytosol of yeast is toxic. Reconstitution of polyP translocation with purified vacuoles, the acidocalcisomes of yeast, showed that cytosolic polyP cannot be imported whereas polyP produced by the vacuolar transporter chaperone (VTC) complex, an endogenous vacuolar polyP polymerase, is efficiently imported and does not interfere with growth. PolyP synthesis and import require an electrochemical gradient, probably as a driving force for polyP translocation. VTC exposes its catalytic domain to the cytosol and has nine vacuolar TMSs. Mutations in the VTC transmembrane regions, which may constitute the translocation channel, block not only polyP translocation but also synthesis. Since they are far from the cytosolic catalytic domain of VTC, this suggests that the VTC complex obligatorily couples synthesis of polyP to its vesicular import in order to avoid toxic intermediates in the cytosol. The process therefore conforms to the classical definition of Group Translocation, where the substrate is modified during transport. Sequestration of otherwise toxic polyP may be one reason for the existence of this mechanism and acidocalcisomes (Gerasimaitė et al., 2014).

VTC2 has three recognized domains: an N-terminal SPX domain, a large central CYTH-like domain and an smaller transmembrane VTC1 (DUF202) domain. The SPX domain is found in Syg1, Pho81, XPR1 (SPX), and related proteins. This domain is found at the amino termini of a variety of proteins. In the yeast protein, Syg1, the N-terminus directly binds to the G-protein beta subunit and inhibits transduction of the mating pheromone signal. Similarly, the N-terminus of the human XPR1 protein binds directly to the beta subunit of the G-protein heterotrimer, leading to increased production of cAMP. Thus, this domain is involved in G-protein associated signal transduction. The N-termini of several proteins involved in the regulation of phosphate transport, including the putative phosphate level sensors, Pho81 from Saccharomyces cerevisiae and NUC-2 from Neurospora crassa, have this domain.

The SPX domains of the S. cerevisiae low-affinity phosphate transporters, Pho87 and Pho90, auto-regulate uptake and prevent efflux. This SPX-dependent inhibition is mediated by a physical interaction with Spl2. NUC-2 contains several ankyrin repeats. Several members of this family are annotated as XPR1 proteins: the xenotropic and polytropic retrovirus receptor confers susceptibility to infection with xenotropic and polytropic murine leukaemia viruses (MLV). Infection by these retroviruses can inhibit XPR1-mediated cAMP signaling and result in cell toxicity and death. The similarity between Syg1 phosphate regulators and XPR1 sequences has been noted, as has the additional similarity to several predicted proteins of unknown function, from Drosophila melanogaster, Arabidopsis thaliana, Caenorhabditis elegans, Schizosaccharomyces pombe, S. cerevisiae, and many other diverse organisms.

CYTH-like superfamily enzymes hydrolyze triphosphate-containing substrates and require metal cations as cofactors. They have a unique active site located at the center of an eight-stranded antiparallel beta barrel tunnel (the triphosphate tunnel). The name CYTH originated from the gene designation for bacterial class IV adenylyl cyclases (CyaB), and from thiamine triphosphatase. Class IV adenylate cyclases catalyze the conversion of ATP to 3',5'-cyclic AMP (cAMP) and PPi. Thiamine triphosphatase is a soluble cytosolic enzyme which converts thiamine triphosphate to thiamine diphosphate. This domain superfamily also contains RNA triphosphatases, membrane-associated polyphosphate polymerases, tripolyphosphatases, nucleoside triphosphatases, nucleoside tetraphosphatases and other proteins with unknown functions.

The vacuolar transporter chaperone (VTC) complex integrates cytosolic polyP synthesis from ATP with polyP membrane translocation into the vacuolar lumen. In yeast and other eukaryotes, polyP synthesis is regulated by inositol pyrophosphate (PP-InsP) nutrient messengers, directly sensed by the VTC complex. Guan et al. 2023 reported the cryo-electron microscopy structure of signal-activated VTC complex at 3.0 Å resolution. Baker's yeast VTC subunits Vtc1, Vtc3, and Vtc4 assemble into a 3:1:1 complex. Fifteen trans-membrane helices form a novel membrane channel enabling the transport of newly synthesized polyP into the vacuolar lumen. PP-InsP binding orients the catalytic polymerase domain at the entrance of the trans-membrane channel, both activating the enzyme and coupling polyP synthesis to trans-membrane translocation. This provides mechanistic insights into the biogenesis of an ancient energy metabolite (Guan et al. 2023). Thus, the various proteins listed under different TC#s may be components of a single complex.

Liu et al. 2023 determined a cryo-EM structure of an endogenous VTC complex (Vtc4/Vtc3/Vtc1) purified from Saccharomyces cerevisiae at 3.1 Å resolution. The structure revealed a heteropentameric architecture of one Vtc4, one Vtc3, and three Vtc1 subunits. The transmembrane region forms a polyP-selective channel, likely adopting a resting state conformation, in which a latch-like, horizontal helix of Vtc4 limits the entrance. The catalytic Vtc4 central domain is located on top of the pseudo-symmetric polyP channel, creating a strongly electropositive pathway for nascent polyP that can couple synthesis to translocation. The SPX domain of the catalytic Vtc4 subunit positively regulates polyP synthesis by the VTC complex. The noncatalytic Vtc3 regulates VTC through a phosphorylatable loop. These findings, along with the functional data, suggests a mechanism of polyP channel gating and VTC complex activation (Liu et al. 2023).

The VTC complex also plays a role in vacuolar membrane fusion (Ogawa et al. 2000, Müller et al. 2003), and it is required for SEC18/NSF activity in SNARE priming, membrane binding of LMA1 and V0 trans-complex formation (Müller et al. 2002).

The generalized reaction catalyzed by polyphosphate polymerases is:

ATP + polyphosphate (P)n in the cytoplasm → ADP + polyphosphate (P)n+1 in the vacuolar lumen